Organism: Schizosaccharomyces pombe
Source: Gene Ontology annotations (PomBase)

Targets (1):
- rad51 (P36601), RecA family recombinase RAD51: target of ATP-dependent protein-DNA complex displacement activity, direct assay, PMID 34157114

Protein: rrp1
Regulator gene: SPAC17A2.12, ATP-dependent DNA helicase
